N-methyl-3-(bis(4'-fluorophenyl)methoxy)tropane
organism not stated, Comparative Toxicogenomics Database, MeSH C464560

N-methyl-3-(bis(4'-fluorophenyl)methoxy)tropane binds to protein:
- SLC6A3 (PMID 16586462)
